Automatic matches of the figure's words to Homo sapiens gene names (unchecked): TGFB1, FERMT3, ITGA2B, ITGA4, CAPN2, PARVB, TGFB1I1, CTNNA1, ACTG1, TPM3, PREX1, PKN1, YWHAG, PTPRC, ACTN4, ZYX, KSR1, SPATA13, CNN2, MDM4, LCK, DOCK2, SH2D2A, IKBKB, NCK2, DOK2, OPTN, ZAP70, EPN1, UBE2E3, ITK, RPS27A, JUN, CD247, ETS1, FOS, OTUD7B, SPI1, NFE2, USP48, STAT1, PML, GATA1, TAL1, IFNGR1, ZFPM1

Caption: . The PPI network of DEGs was constructed using STRING tool; different colors represent different functions: red is the immune system process; blue is the cell surface receptor signaling pathway; yellow is the regulation of cell population proliferation; green is cell differentiation; and violet is the regulation of cell death.
Paper: Screening of key genes related to the prognosis of mouse sepsis. Muhu Chen, et al. Biosci Rep. 2020 Oct 30;40(10):BSR20202649. PMC7601352, F2
Pathway figure: Screening of key genes related to the prognosis of mouse sepsis
